huachansu
Mus musculus, Comparative Toxicogenomics Database, MeSH C545813

Interactions in context:
- [Arsenic Trioxide co-treated with huachansu] results in decreased expression of EGFR protein (PMID 21434348)
- [Arsenic Trioxide co-treated with huachansu] results in decreased expression of VEGFA protein (PMID 21434348)
